Myo-inositol biosynthesis in Xenopus laevis (African clawed frog)

Class: Polyol metabolism

Sub-pathway: myo-inositol from D-glucose 6-phosphate
Step 1 of 2: Inositol-3-phosphate synthase 1-A, gene isyna1-a, UniProt Q7ZXY0, EC 5.5.1.4
  D-glucose 6-phosphate = 1D-myo-inositol 3-phosphate [RHEA:10716]
  Cofactors: NAD(+)
  Location: Cytoplasm
Step 1 of 2: Inositol-3-phosphate synthase 1-B, gene isyna1-b, UniProt Q6DDT1, EC 5.5.1.4
  D-glucose 6-phosphate = 1D-myo-inositol 3-phosphate [RHEA:10716]
  Cofactors: NAD(+)
  Location: Cytoplasm
Step 2 of 2: Inositol monophosphatase 3, gene bpnt2, UniProt Q6NTW5, EC 3.1.3.25
  a myo-inositol phosphate + H2O = myo-inositol + phosphate [RHEA:24056]
  Cofactors: Mg(2+)
  Location: Membrane; Single-pass membrane protein
Step 2 of 2: Inositol monophosphatase 1, gene impa1, UniProt P29219, EC 3.1.3.25, 3.1.3.94
  a myo-inositol phosphate + H2O => myo-inositol + phosphate [RHEA:24056]
  1D-myo-inositol 1-phosphate + H2O => myo-inositol + phosphate [RHEA:27670]
  1D-myo-inositol 2-phosphate + H2O => myo-inositol + phosphate [RHEA:44152]
  1D-myo-inositol 3-phosphate + H2O => myo-inositol + phosphate [RHEA:30739]
  1D-myo-inositol 4-phosphate + H2O => myo-inositol + phosphate [RHEA:30735]
  1D-myo-inositol 5-phosphate + H2O => myo-inositol + phosphate [RHEA:44156]
  1D-myo-inositol 6-phosphate + H2O => myo-inositol + phosphate [RHEA:44160]
  scyllo-inositol 1-phosphate + H2O => scyllo-inositol + phosphate [RHEA:82131]
  alpha-D-galactose 1-phosphate + H2O => D-galactose + phosphate [RHEA:29315]
  alpha-D-glucose 1-phosphate + H2O => D-glucose + phosphate [RHEA:19933]
  D-glucose 6-phosphate + H2O => D-glucose + phosphate [RHEA:16689]
  beta-D-fructose 1-phosphate + H2O => D-fructose + phosphate [RHEA:35603]
  glycerol 2-phosphate + H2O => glycerol + phosphate [RHEA:13105]
  adenosine 2'-phosphate + H2O => adenosine + phosphate [RHEA:37343]
  Cofactors: Mg(2+)
  Regulation: Inhibited by Li(+), Ca(2+) and Mn(2+), but also by Mg(2+) at concentrations above 3 mM.
  Location: Cytoplasm
  Function: Phosphatase involved in the dephosphorylation of myo-inositol monophosphate to generate myo-inositol. Is also able to dephosphorylate scyllo-inositol-phosphate, myo-inositol 1,4-diphosphate, scyllo-inositol-1,3-diphosphate and scyllo-inositol-1,4-diphosphate. Also dephosphorylates in vitro other sugar-phosphates including D-galactose-1-phosphate, glucose-1-phosphate, glucose-6-phosphate, fructose-1-phosphate, beta-glycerophosphate and 2'-AMP. Responsible for the provision of inositol required for synthesis of phosphatidylinositol and polyphosphoinositides, and involved in maintaining normal brain function. Has been implicated as the pharmacological target for lithium Li(+) action in brain.
